PEX14: pathway-derived functional interactions
Reactome functional interaction network. Organism: Homo sapiens.

PEX14 is functionally linked, without direction, to [same complex, shared input] ACAA1, ACOT2, ACOT4, ACOT8, ACOX1, ACOX2, ACOX3, AGPS, AGXT, AMACR, BAAT, CAT, CRAT, CROT, DAO, DDO, DECR2, DHRS4, ECH1, ECI2, EHHADH, EPHX2, GNPAT, GSTK1, HACL1, HAO1, HAO2, HMGCL, HSD17B4, IDE, IDH1, LONP2, MLYCD, MPV17, NOS2, NUDT19, NUDT7, PAOX, PECR, PEX1, PEX19, PEX26, PEX3, PEX5, PEX6, PEX7, PHYH, PIPOX, RPS27A, SCP2, SLC27A2, TYSND1, UBA52, UBB, UBC, UBE2D1, UBE2D2, UBE2D3, ZFAND6.
PEX14 is functionally linked, without direction, to [same complex] PEX10, PEX12, PEX13, PEX2.